Left side:
- L-histidine [L-histidine zwitterion] (inside): CHEBI:57595; formula C6H9N3O2, charge 0; SMILES [NH3+][C@@H](Cc1c[nH]cn1)C(=O)[O-]
- L-phenylalanine [L-phenylalanine zwitterion] (outside): CHEBI:58095; formula C9H11NO2, charge 0; SMILES [NH3+][C@@H](Cc1ccccc1)C(=O)[O-]
Right side:
- L-histidine [L-histidine zwitterion] (outside): CHEBI:57595; formula C6H9N3O2, charge 0; SMILES [NH3+][C@@H](Cc1c[nH]cn1)C(=O)[O-]
- L-phenylalanine [L-phenylalanine zwitterion] (inside): CHEBI:58095; formula C9H11NO2, charge 0; SMILES [NH3+][C@@H](Cc1ccccc1)C(=O)[O-]
Reaction SMILES (left to right): [NH3+][C@@H](CC1=CNC=N1)C(=O)[O-].[NH3+][C@@H](CC1=CC=CC=C1)C(=O)[O-]>>[NH3+][C@@H](CC1=CNC=N1)C(=O)[O-].[NH3+][C@@H](CC1=CC=CC=C1)C(=O)[O-]
Status: approved, transport across a membrane, chemically balanced.

Enzymes curated in Swiss-Prot (9 proteins, 5 organisms):
- Homo sapiens (Human): SLC7A5, Large neutral amino acids transporter small subunit 1 (Q01650; experimental; PMID:11847106, PMID:12117417); SLC7A8, Large neutral amino acids transporter small subunit 2 (Q9UHI5; experimental; PMID:11847106)
- Mus musculus (Mouse): Slc7a8, Large neutral amino acids transporter small subunit 2 (Q9QXW9; by similarity); Slc7a5, Large neutral amino acids transporter small subunit 1 (Q9Z127; by similarity)
- Oryctolagus cuniculus (Rabbit): SLC7A5, Large neutral amino acids transporter small subunit 1 (Q7YQK4; by similarity); SLC7A8, Large neutral amino acids transporter small subunit 2 (Q9N1Q4; by similarity)
- Pongo abelii (Sumatran orangutan) (Pongo pygmaeus abelii): SLC7A8, Large neutral amino acids transporter small subunit 2 (Q5RAE3; by similarity)
- Rattus norvegicus (Rat): Slc7a5, Large neutral amino acids transporter small subunit 1 (Q63016; by similarity); Slc7a8, Large neutral amino acids transporter small subunit 2 (Q9WVR6; by similarity)

Literature: PMID:11847106

These participants make up RHEA:71003: L-histidine(in) + L-phenylalanine(out) = L-histidine(out) + L-phenylalanine(in)
